Curated chemical-gene interactions, Comparative Toxicogenomics Database
Organism: Homo sapiens

The compound results in decreased expression of protein:
- CCND1, MMP9, VEGFA, XIAP (PMID 30801954)

Interactions in context:
- the compound inhibits the reaction [[Lipopolysaccharides co-treated with Irinotecan] results in increased expression of and results in increased secretion of IL18 protein] (PMID 26431797)
- the compound inhibits the reaction [[Lipopolysaccharides co-treated with Irinotecan] results in increased expression of and results in increased secretion of IL1B protein] (PMID 26431797)
- [the compound co-treated with Verteporfin] inhibits the reaction [lipopolysaccharide, Escherichia coli O111 B4 results in increased expression of IL6 mRNA] (PMID 31812773)
- the compound inhibits the reaction [lipopolysaccharide, Escherichia coli O111 B4 results in increased expression of IL6 mRNA] (PMID 31812773)
- the compound inhibits the reaction [TNF protein results in increased phosphorylation of RELA protein] (PMID 26174628)
- [the compound co-treated with Verteporfin] inhibits the reaction [lipopolysaccharide, Escherichia coli O111 B4 results in increased expression of TNF mRNA] (PMID 31812773)
- the compound inhibits the reaction [lipopolysaccharide, Escherichia coli O111 B4 results in increased expression of TNF mRNA] (PMID 31812773)

Compound: EVP 4593 (MeSH C562064)
